Curated chemical-gene interactions, Comparative Toxicogenomics Database
Organism: Caenorhabditis elegans

The compound results in decreased expression of mRNA:
- dat-1 (PMID 37254351)

Effects on cell and tissue processes:
- the compound affects detection of oxidative stress (PMID 37254351)
- [the compound affects detection of oxidative stress] which results in increased abundance of Reactive Oxygen Species (PMID 37254351)
- the compound affects determination of adult lifespan (PMID 37254351)
- the compound results in increased larval locomotory behavior (PMID 37254351)

Compound: 6-hydroxy-5-((p- sulfophenyl)azo)-2-naphthalenesulfonic acid disodium salt (MeSH C005842)
